Curated chemical-gene interactions, Comparative Toxicogenomics Database
Organism: Mus musculus

Interactions in context:
- SCN5A gene mutant form affects the susceptibility to the compound (PMID 17805561)

Effects on cell and tissue processes:
- the compound results in decreased heart contraction, in Embryo, Mammalian, Myocytes, Cardiac, Stem Cells, Cell Line (PMID 32446838)

Compound: Flecainide (MeSH D005424)
